GABPB2 (GA binding protein transcription factor subunit beta 2)
Homo sapiens, OmniPath curated transcription factor targets

Targets, with the resources that list them (1):
- RPS3A (ribosomal protein S3A): TRRUST; PMID 12463423
